MNXR204064: reaction in the MetaNetX namespace

Reaction: 7-beta-OH-gliclazide-glucuronide [side 1] + H(+) [side 2] + ADP [side 2] + phosphate [side 2] = 7-beta-OH-gliclazide-glucuronide [side 2] + ATP [side 2] + H2O [side 2]
Mass and charge balanced. Transport between compartments.
Compounds:
- 7-beta-OH-gliclazide-glucuronide (MNXM1560297; vmhM:7bhglzglc), C21H27N3O10S, charge -2, SMILES CC1=CC=C(S(=O)(=O)NC(=O)[N-]N2CC3CC(OC4OC(C(=O)[O-])C(O)C(O)C4O)CC3C2)C=C1
- H(+) (MNXM1; mnx:PROTON), H, charge 1, SMILES [H+]
- ADP (MNXM40333; chebi:456216), C10H12N5O10P2, charge -3, SMILES NC1=NC=NC2=C1N=CN2[C@@H]1O[C@H](COP(=O)([O-])OP(=O)([O-])[O-])[C@@H](O)[C@H]1O
- phosphate (MNXM9; chebi:43474), HO4P, charge -2, SMILES [H]OP(=O)([O-])[O-]
- ATP (MNXM3; chebi:30616), C10H12N5O13P3, charge -4, SMILES NC1=NC=NC2=C1N=CN2[C@@H]1O[C@H](COP(=O)([O-])OP(=O)([O-])OP(=O)([O-])[O-])[C@@H](O)[C@H]1O
- H2O (WATER; mnx:WATER), H2O, charge 0, SMILES [H]O[H]

The same reaction in each source database:
- VMH 7BHGLZGLCABCt: Water [cytosol] + ATP [cytosol] + 7-beta-OH-gliclazide-glucuronide [cytosol] => h [cytosol] + ADP [cytosol] + hydrogenphosphate [cytosol] + 7-beta-OH-gliclazide-glucuronide [extracellular]
